MNXR169428: reaction in the MetaNetX namespace

Reaction: adenosine 3',5'-bisphosphate + S-hexadecanoyl-4'-phosphopantetheine + 2 H(+) = hexadecanoyl-CoA + H2O
Mass and charge balanced.

The same reaction in each source database:
- Rhea 50032: hexadecanoyl-CoA + H2O = S-hexadecanoyl-4'-phosphopantetheine + adenosine 3',5'-bisphosphate + 2 H(+)
